A lipid-related gene of Drosophila melanogaster (LIPID MAPS Proteome Database).

Similarity: Belongs to the fatty acid desaturase family.
GO function: stearoyl-CoA 9-desaturase activity (IEA)
GO process: cuticle hydrocarbon biosynthetic process (IMP); fatty acid biosynthetic process (IEA); glucose homeostasis (IMP); male mating behavior (IMP); mating behavior, sex discrimination (IDA); pheromone biosynthetic process (IMP); regulation of autophagy (IMP); regulation of lipid metabolic process (IMP); response to sucrose (IMP); triglyceride homeostasis (IMP)
GO component: cytoplasmic vesicle (IDA); endoplasmic reticulum (IDA); integral component of membrane (IEA); lipid particle (IDA)
Domains: Fatty acid desaturase, type 1; Fatty acid desaturase, type 1, core

This is Desat1, Desaturase 1 (Drosophila melanogaster).